# Adenylosuccinate synthetase (purA, b4177, UniProt P0A7D4); also called AMPSase, AdSS, IMP--aspartate ligase

Organism: Escherichia coli K-12 MG1655
EC: 6.3.4.4
Location: Cytoplasm
General function: Involved in adenylosuccinate synthase activity
Specific function: Plays an important role in the de novo pathway of purine nucleotide biosynthesis. Catalyzes the first commited step in the biosynthesis of AMP from IMP

## Pathways
Aspartate metabolism (PW000787); purine nucleotides de novo biosynthesis (PW000910); purine nucleotides de novo biosynthesis 1435709748 (PW000960); purine nucleotides de novo biosynthesis 2 (PW002033)

## Reactions
Guanosine triphosphate + Inosinic acid + L-Aspartic acid => Guanosine diphosphate + Phosphate + N(6)-(1,2-dicarboxyethyl)AMP
Inosinic acid + L-Aspartic acid + Guanosine triphosphate => Guanosine diphosphate + Phosphate + 2 Hydrogen ion + N(6)-(1,2-dicarboxyethyl)AMP + Adenylsuccinic acid
L-Alanine <=> D-Alanine

## Metabolites
Adenylsuccinic acid; Guanosine diphosphate; Guanosine triphosphate; Hydrogen ion; Inorganic phosphate; Inosinic acid; L-Aspartic acid; Phosphate

## Gene Ontology
Component: cell part; cytoplasm; intracellular part
Function: adenylosuccinate synthase activity; binding; catalytic activity; cation binding; GTP binding; guanyl nucleotide binding; guanyl ribonucleotide binding; ion binding; ligase activity; ligase activity, forming carbon-nitrogen bonds; magnesium ion binding; metal ion binding; nucleotide binding; purine nucleotide binding
Process: cellular nitrogen compound metabolic process; metabolic process; nitrogen compound metabolic process; nucleobase, nucleoside and nucleotide metabolic process; nucleobase, nucleoside, nucleotide and nucleic acid metabolic process; nucleoside phosphate metabolic process; nucleotide metabolic process; purine nucleotide biosynthetic process; purine nucleotide metabolic process

## References
PMID 9278503, PMID 7610040, PMID 10346917, PMID 2108156, PMID 2061308, PMID 8790347, PMID 10556888, PMID 16738553, PMID 10364182, PMID 11741996, PMID 16981730, PMID 9298646, PMID 1733940, PMID 9182542, PMID 9000627, PMID 8663109, PMID 8961938, PMID 7490761, PMID 3058695